L-fucose metabolism in Salmonella schwarzengrund (strain CVM19633)

Class: Carbohydrate metabolism

Member: L-fucose mutarotase, gene fucU (SeSA_A3140), UniProt B4TUJ9, EC 5.1.3.29
  alpha-L-fucose = beta-L-fucose [RHEA:25580]
  Location: Cytoplasm
  Function: Involved in the anomeric conversion of L-fucose.
  Evidence for the pathway: by sequence model
